MNXR166717: reaction in the MetaNetX namespace

Reaction: diphosphate (MNXM11) + 15-cis-4,4'-diapophytoene (MNXM728147) = presqualene diphosphate (MNXM738581)
Mass and charge balanced.

The same reaction in each source database:
- Rhea 31551: presqualene diphosphate = 15-cis-4,4'-diapophytoene + diphosphate
